guaiacylglycerol-beta-guaiacyl ether degradation (MetaCyc pathway; reactions matched in BKMS-react)

- no enzyme assigned: (-)-(alphaS,betaR)-guaiacylglycerol-beta-guaiacyl ether + NAD+ = (2R)-3-hydroxy-1-(4-hydroxy-3-methoxyphenyl)-2-(2-methoxyphenoxy)propan-1-one + NADH + H+
   note: natural substrates, generic
   ids: MetaCyc RXN-10898
- no enzyme assigned: (+)-(alphaR,betaS)-guaiacylglycerol-beta-guaiacyl ether + NAD+ = (2S)-3-hydroxy-1-(4-hydroxy-3-methoxyphenyl)-2-(2-methoxyphenoxy)propan-1-one + NADH + H+
   note: natural substrates, generic
   ids: MetaCyc RXN-10899
- no enzyme assigned: (-)-(alphaR,betaR)-guaiacylglycerol-beta-guaiacyl ether + NAD+ = (2R)-3-hydroxy-1-(4-hydroxy-3-methoxyphenyl)-2-(2-methoxyphenoxy)propan-1-one + NADH + H+
   note: natural substrates, generic
   ids: MetaCyc RXN-10900
- no enzyme assigned: (+)-(alphaS,betaS)-guaiacylglycerol-beta-guaiacyl ether + NAD+ = (2S)-3-hydroxy-1-(4-hydroxy-3-methoxyphenyl)-2-(2-methoxyphenoxy)propan-1-one + NADH + H+
   note: natural substrates, generic
   ids: MetaCyc RXN-10901
- no enzyme assigned: (2S)-3-hydroxy-1-(4-hydroxy-3-methoxyphenyl)-2-(2-methoxyphenoxy)propan-1-one + glutathione = (2S)-2-(glutathion-S-yl)-3-hydroxy-1-(4-hydroxy-3-methoxyphenyl)propan-1-one + guaiacol
   note: natural substrates
   ids: MetaCyc RXN-10902
- no enzyme assigned: (2R)-3-hydroxy-1-(4-hydroxy-3-methoxyphenyl)-2-(2-methoxyphenoxy)propan-1-one + glutathione = (2R)-2-(glutathion-S-yl)-3-hydroxy-1-(4-hydroxy-3-methoxyphenyl)propan-1-one + guaiacol
   note: natural substrates
   ids: MetaCyc RXN-10903
- no enzyme assigned: (2S)-2-(glutathion-S-yl)-3-hydroxy-1-(4-hydroxy-3-methoxyphenyl)propan-1-one + glutathione = 3-hydroxy-1-(4-hydroxy-3-methoxyphenyl)propan-1-one + glutathione disulfide
   note: natural substrates
   ids: MetaCyc RXN-10904
- no enzyme assigned: (2R)-2-(glutathion-S-yl)-3-hydroxy-1-(4-hydroxy-3-methoxyphenyl)propan-1-one + glutathione = 3-hydroxy-1-(4-hydroxy-3-methoxyphenyl)propan-1-one + glutathione disulfide
   note: natural substrates
   ids: MetaCyc RXN-10905
Gene names in square brackets are Swiss-Prot proteins with that EC number.